Organism: Sus scrofa
Source: miRTarBase
Content: experimentally tested microRNA to target interactions; genes are those of the organism named

Repressed targets with strong evidence (1):
- TRAF3 (TNF receptor associated factor 3): Luciferase reporter assay, qRT-PCR, Immunocytochemistry (ICC); PMID 32821380

microRNA: ssc-miR-149
